# arginine decarboxylase
KEGG ortholog K01584
Symbol: adiA
EC: 4.1.1.19

Reactions catalysed:
- L-Arginine <=> Agmatine + CO2 (R00566)

Pathways:
- Arginine and proline metabolism (map00330)
- Metabolic pathways (map01100)
- Biosynthesis of secondary metabolites (map01110)

Modules:
- Polyamine biosynthesis, arginine => agmatine => putrescine => spermidine (M00133)

Functional classification:
- Enzymes > 4. Lyases > 4.1  Carbon-carbon lyases > 4.1.1  Carboxy-lyases > 4.1.1.19  arginine decarboxylase

Genes in model organisms:
- Escherichia coli K-12 MG1655: adiA
- Pseudomonas aeruginosa PAO1: ldcA

Cross-references:
- COG: COG1982
- GO: 0008792

References:
- Stim KP and Bennett GN. Nucleotide sequence of the adi gene, which encodes the biodegradative acid-induced arginine decarboxylase of Escherichia coli. J Bacteriol 175:1221-34 (1993) PMID:8383109
- Gong S et al. YjdE (AdiC) is the arginine:agmatine antiporter essential for arginine-dependent acid resistance in Escherichia coli. J Bacteriol 185:4402-9 (2003) doi:10.1128/JB.185.15.4402-4409.2003
